IMP biosynthesis via de novo pathway in Halorhodospira halophila (strain DSM 244 / SL1) (Ectothiorhodospira halophila (strain DSM 244 / SL1))

Class: Purine metabolism

Sub-pathway: 5-amino-1-(5-phospho-D-ribosyl)imidazole-4-carboxamide from 5-amino-1-(5-phospho-D-ribosyl)imidazole-4-carboxylate
Step 1 of 2: Phosphoribosylaminoimidazole-succinocarboxamide synthase, gene purC (Hhal_0916), UniProt A1WVI0, EC 6.3.2.6
  5-amino-1-(5-phospho-D-ribosyl)imidazole-4-carboxylate + L-aspartate + ATP = (2S)-2-[5-amino-1-(5-phospho-beta-D-ribosyl)imidazole-4-carboxamido]succinate + ADP + phosphate + 2 H(+) [RHEA:22628]
  Evidence for the pathway: by sequence model
